EC 3.5.1.90: adenosylcobinamide hydrolase (BRENDA)
Reaction: adenosylcobinamide + H2O = adenosylcobyric acid + (R)-1-aminopropan-2-ol
Class: Hydrolases > Acting on carbon-nitrogen bonds, other than peptide bonds > In linear amides
Synonyms: adenosylcobinamide amidohydrolase, AdoCbi amidohydrolase, CbiZ, cobinamide amidohydrolase (cobyric acid-forming), corrinoid amidohydrolase, MBP-CbiZ protein
BRENDA pathways: vitamin B12 metabolism
KEGG pathways: Porphyrin metabolism
MetaCyc pathways: adenosylcobinamide-GDP salvage from cobinamide II; superpathway of adenosylcobalamin salvage from cobinamide II

Protein in Methanosarcina mazei: cbiZ (Q8Q0G3) (strain Göl) [Woodson 2004]; studied in [Gray 2008]
Natural substrates and products in Methanosarcina mazei: adenosylcobinamide + H2O -> adenosylcobyric acid + (R)-1-aminopropan-2-ol (CbiZ is required for salvaging the coenzyme B12 precursor cobinamide in archaea; product: adenosylcobyric acid is a bona fide intermediate of the de novo coenzyme B12 biosynthetic route) [Woodson 2004]; adenosylcobinamide + H2O -> adenosylcobyric acid + (R)-1-aminopropan-2-ol [Gray 2008]
Substrates and products in Methanosarcina mazei: adenosylcobinamide + H2O -> adenosylcobyric acid + (R)-1-aminopropan-2-ol [Woodson 2004]; dicyanocobinamide + H2O -> ? (3fold reduced activity compared with adenosylcobinamide) [Woodson 2004]
Inhibitors (-) in Methanosarcina mazei: not inhibited by KCN [Woodson 2004]
Specific activity in Methanosarcina mazei: 2.1 µmol/min/mg (pH 7.5, 37°C, dicyanocobinamide as substrate) [Woodson 2004]; 6.4 µmol/min/mg (pH 7.5, 37°C, adenosylcobinamide as substrate) [Woodson 2004]
pH optimum in Methanosarcina mazei: 7.5 (assay at) [Woodson 2004]; 7.5 (activity assay) [Gray 2008]
Temperature optimum in Methanosarcina mazei: 37 °C (assay at) [Woodson 2004]; 30 °C (activity assay) [Gray 2008]
Cloning in Methanosarcina mazei: cbiZ gene, overexpression in Escherichia coli [Woodson 2004]; into the plasmid pBAD24 [Gray 2008]
Purification in Methanosarcina mazei: recombinant CbiZ [Woodson 2004]
Names used in Methanosarcina mazei: AdoCbi amidohydrolase [Woodson 2004, Gray 2008]; CbiZ [Woodson 2004, Gray 2008]; corrinoid amidohydrolase [Gray 2008]

Protein in Methanopyrus kandleri: AV19 [Woodson 2006]
Substrates and products in Methanopyrus kandleri: (CN)2-cobinamide + H2O -> adenosylcobyric acid + ? [Woodson 2006]; (CN)2-cobinamide-GDP + H2O -> adenosylcobyric acid + ? [Woodson 2006]; (CN)2-cobinamide-P + H2O -> adenosylcobyric acid + ? [Woodson 2006]; adenosylcobinamide + H2O -> adenosylcobyric acid + (R)-1-aminopropan-2-ol (pH 9.0, anaerobical incubation at 90°C for 1 h) [Woodson 2006]; cyanocobalamin + H2O -> adenosylcobyric acid + ? [Woodson 2006]
Activators (+) in Methanopyrus kandleri: MgCl2 (activity is enhanced 2.7fold by adding 10 mM MgCl2 to the reaction mixture) [Woodson 2006]
Specific activity in Methanopyrus kandleri: 0.009 µmol/min/mg ((CN)2-cobinamide-GDP as substrate) [Woodson 2006]; 0.009 µmol/min/mg (cyanocobalamin as substrate) [Woodson 2006]; 0.02 µmol/min/mg (adenosylcobinamide and (CN)2-cobinamide as substrate) [Woodson 2006]; 0.027 µmol/min/mg ((CN)2-cobinamide-P as substrate) [Woodson 2006]
Molecular weight in Methanopyrus kandleri: 39000 Da (monomer, SDS-PAGE) [Woodson 2006]
pH optimum in Methanopyrus kandleri: 9 [Woodson 2006]
Temperature optimum in Methanopyrus kandleri: 90-100 °C [Woodson 2006]
Cloning in Methanopyrus kandleri: expression in Escherichia coli and Salmonella enterica [Woodson 2006]
Names used in Methanopyrus kandleri: adenosylcobinamide amidohydrolase [Woodson 2006]; AdoCbi amidohydrolase [Woodson 2006]

Protein in Cereibacter sphaeroides: studied in [Gray 2009b]
Substrates and products in Cereibacter sphaeroides: adenosylpseudocobalamin + H2O -> ? (Rhodobacter sphaeroides requires cobalamin to grow on acetate. It has a CbiZ-dependent mechanism for the conversion of pseudocobalamin into cobalamin) [Gray 2009b]; adenosylpseudocobalamine + H2O -> adenosylcobyric acid + (R)-1-aminopropan-2-ol (the enzyme uses adenosylpseudocobalamin as a substrate but not adenosylcobalamin; product: formation of product monitored by HPLC, product not formed in the absence of dithiothreitol) [Gray 2009b]
Specific activity in Cereibacter sphaeroides: 0.02 µmol/min/mg (pH 10, 50°C, adenosylcobalamide as substrate) [Gray 2009b]; 0.07 µmol/min/mg (pH 10, 50°C, adenosylpseudocobalamide as substrate) [Gray 2009b]
Function in Cereibacter sphaeroides: physiological function (the activity is essential for the conversion of adenosylpseudocobalamin into adenosylcobalamin, the cobinamide needed for the catabolism of acetate. The physiological role of CbiZ in Rhodobacter sphaeroides is to remove the lower ligand of adenosylpseudocobalamin so that the cell can replace the lower ligand with 5,6-dimethylbenzimidazole, generating adenosylcobalamin) [Gray 2009b]
pH optimum in Cereibacter sphaeroides: 10 (at 30°C) [Gray 2009b]
Temperature optimum in Cereibacter sphaeroides: 50 °C (at pH 10, product formation is linear over time up to 15 min with 1 or 2 microg MBP-CbiZ protein in the reaction mixture) [Gray 2009b]
Cloning in Cereibacter sphaeroides: the CbiZ protein is isolated as a fusion protein with N-terminal maltose-binding protein MBP an His6 tags and overproduced in Escherichia coli BL21 strain [Gray 2009b]
Purification in Cereibacter sphaeroides: the CbiZ protein is isolated as a fusion protein with N-terminal maltose-binding protein MBP an His6 tags and overproduced in Escherichia coli BL21 strain. The recombinant protein is purified [Gray 2009b]
Names used in Cereibacter sphaeroides: CbiZ [Gray 2009b]; cobinamide amidohydrolase (cobyric acid-forming) [Gray 2009b]; MBP-CbiZ protein (the CbiZ protein is isolated as a fusion protein with N-terminal maltose binding protein (MBP) and His6 tags) [Gray 2009b]

Protein in Aeropyrum pernix / Dehalococcoides mccartyi / Ferroplasma acidarmanus / Halalkalibacterium halodurans / Methanocaldococcus jannaschii / Pyrococcus furiosus / Rhodospirillum rubrum / Streptomyces coelicolor: studied in [Gray 2008]
Natural substrates and products in Aeropyrum pernix / Dehalococcoides mccartyi / Ferroplasma acidarmanus / Halalkalibacterium halodurans / Methanocaldococcus jannaschii / Pyrococcus furiosus / Rhodospirillum rubrum / Streptomyces coelicolor: adenosylcobinamide + H2O -> adenosylcobyric acid + (R)-1-aminopropan-2-ol [Gray 2008]
pH optimum in Aeropyrum pernix / Dehalococcoides mccartyi / Ferroplasma acidarmanus / Halalkalibacterium halodurans / Methanocaldococcus jannaschii / Pyrococcus furiosus / Rhodospirillum rubrum / Streptomyces coelicolor: 7.5 (activity assay) [Gray 2008]
Temperature optimum in Aeropyrum pernix / Dehalococcoides mccartyi / Ferroplasma acidarmanus / Halalkalibacterium halodurans / Methanocaldococcus jannaschii / Pyrococcus furiosus / Rhodospirillum rubrum / Streptomyces coelicolor: 30 °C (activity assay) [Gray 2008]
Cloning in Aeropyrum pernix / Dehalococcoides mccartyi / Ferroplasma acidarmanus / Halalkalibacterium halodurans / Methanocaldococcus jannaschii / Pyrococcus furiosus / Rhodospirillum rubrum / Streptomyces coelicolor: into the plasmid pBAD24 [Gray 2008]
Names used in Aeropyrum pernix / Dehalococcoides mccartyi / Ferroplasma acidarmanus / Halalkalibacterium halodurans / Methanocaldococcus jannaschii / Pyrococcus furiosus / Rhodospirillum rubrum / Streptomyces coelicolor: AdoCbi amidohydrolase [Gray 2008]; CbiZ [Gray 2008]; corrinoid amidohydrolase [Gray 2008]

Protein in Cereibacter sphaeroides 2.4.1: studied in [Gray 2008, Gray 2009a]
Natural substrates and products in Cereibacter sphaeroides 2.4.1: adenosylcobinamide + H2O -> adenosylcobyric acid + (R)-1-aminopropan-2-ol [Gray 2008, Gray 2009a]
pH optimum in Cereibacter sphaeroides 2.4.1: 7.5 (activity assay) [Gray 2008]
Temperature optimum in Cereibacter sphaeroides 2.4.1: 30 °C (activity assay) [Gray 2008]
Cloning in Cereibacter sphaeroides 2.4.1: into the plasmid pBAD24 [Gray 2008]
Names used in Cereibacter sphaeroides 2.4.1: AdoCbi amidohydrolase [Gray 2008, Gray 2009a]; CbiZ [Gray 2008, Gray 2009a]; corrinoid amidohydrolase [Gray 2008]

Protein in Halobacterium sp.: cbiZ (Q9HPK9) [Woodson 2004]
Natural substrates and products in Halobacterium sp.: adenosylcobinamide + H2O -> adenosylcobyric acid + (R)-1-aminopropan-2-ol (CbiZ is required for salvaging the coenzyme B12 precursor cobinamide in archaea) [Woodson 2004]
Substrates and products in Halobacterium sp.: adenosylcobinamide + H2O -> adenosylcobyric acid + (R)-1-aminopropan-2-ol [Woodson 2004]
Variants in Halobacterium sp.: inactivation of the cbiZ gene blocks the ability of the organism to salvage dicyanocobinamide [Woodson 2004]
Names used in Halobacterium sp.: CbiZ [Woodson 2004]

Protein in Methanosarcina mazei Goe1: cbiZ (Q8Q0G3) (strain Göl) [Woodson 2004]
Natural substrates and products in Methanosarcina mazei Goe1: adenosylcobinamide + H2O -> adenosylcobyric acid + (R)-1-aminopropan-2-ol (CbiZ is required for salvaging the coenzyme B12 precursor cobinamide in archaea; product: adenosylcobyric acid is a bona fide intermediate of the de novo coenzyme B12 biosynthetic route) [Woodson 2004]
Substrates and products in Methanosarcina mazei Goe1: adenosylcobinamide + H2O -> adenosylcobyric acid + (R)-1-aminopropan-2-ol [Woodson 2004]; dicyanocobinamide + H2O -> ? (3fold reduced activity compared with adenosylcobinamide) [Woodson 2004]

Protein in Halobacterium sp. NRC-1: cbiZ (Q9HPK9) [Woodson 2004]
Natural substrates and products in Halobacterium sp. NRC-1: adenosylcobinamide + H2O -> adenosylcobyric acid + (R)-1-aminopropan-2-ol (CbiZ is required for salvaging the coenzyme B12 precursor cobinamide in archaea) [Woodson 2004]
Substrates and products in Halobacterium sp. NRC-1: adenosylcobinamide + H2O -> adenosylcobyric acid + (R)-1-aminopropan-2-ol [Woodson 2004]

References:
[Woodson 2004] Woodson, J.D.; Escalante-Semerena, J.C. CbiZ, an amidohydrolase enzyme required for salvaging the coenzyme B12 precursor cobinamide in archaea (2004), Proc. Natl. Acad. Sci. USA, 101, 3591-3596.
[Woodson 2006] Woodson, J.D.; Escalante-Semerena, J.C. The cbiS gene of the archaeon Methanopyrus kandleri AV19 encodes a bifunctional enzyme with adenosylcobinamide amidohydrolase and alpha-ribazole-phosphate phosphatase activities (2006), J. Bacteriol., 188, 4227-4235.
[Gray 2008] Gray, M.J.; Tavares, N.K.; Escalante-Semerena, J.C. The genome of Rhodobacter sphaeroides strain 2.4.1 encodes functional cobinamide salvaging systems of archaeal and bacterial origins (2008), Mol. Microbiol., 70, 824-836.
[Gray 2009a] Gray, M.J.; Escalante-Semerena, J.C. In vivo analysis of cobinamide salvaging in Rhodobacter sphaeroides strain 2.4.1 (2009), J. Bacteriol., 191, 3842-3851.
[Gray 2009b] Gray, M.J.; Escalante-Semerena, J.C. The cobinamide amidohydrolase (cobyric acid-forming) CbiZ enzyme: a critical activity of the cobamide remodelling system of Rhodobacter sphaeroides (2009), Mol. Microbiol., 74, 1198-1210.